beta-lactamase (Class B1) (EC 3.5.2.6): catalytic mechanism

Beta-lactamase is a key enzyme in antibiotic resistance, catalysing the cleavage of the essential beta-lactam ring structure in penicillin and cephalosporinase type antibiotics. Substrate specificity varies considerably within the beta-lactamases, with some enzymes preferring penicillins and some cephalosporins. Alongside the class B beta-lactamases, described here, there also exist three other classes of beta-lactam cleaving enzymes (A,C and D). These groups of enzymes use a serine nucleophilic mechanism, while class B uses a mono/dimetallic zinc mechanism. This entry describes the dimetallic mechanism. There is considerable variety in substrate specificity between the classes, although class C enzymes tend to have a high cephalosporinase activity
Reference protein: Metallo-beta-lactamase type 2, ccrA (P25910) of Bacteroides fragilis
Reaction: beta-lactam (CHEBI:35627) + water (CHEBI:15377) => substituted beta-amino acids (CHEBI:33705)

Mechanism proposal 1 (rating 3 of 3): A mechanism has been proposed by Fabiane et al (PMID:9730812). The beta-lactam carbonyl interacts with zinc1 polarising the bond and enhancing its susceptibility to nucleophilic attack. A zinc1 associated water/hydroxide is the nucleophile which attacks the beta-lactam carbonyl carbon. The substrate carboxylate moiety interacts with zinc2 and lysine 184. Asparagine 193 and zinc1 stabilise the oxyanion. An incoming water molecule is activated by the zinc ions and deprontonated by the intermediate.
Step 1. Zinc activated water initiates a nucleophilic attack on the carbonyl of the beta-lactam ring, breaking the C-N bond in a substitution reaction.
Step 2. The negatively charged nitrogen group then deprotonates an incoming, zinc-activated water molecule.
Chemical components: intermediate terminated, overall product formed, bimolecular nucleophilic substitution, rate-determining step, decyclisation, overall reactant used, intermediate formation, proton transfer
References: Antibiotic Recognition by Binuclear Metallo-β-Lactamases Revealed by X-ray Crystallography# (PMID:16218639); Metallo-β-lactamase: structure and mechanism (PMID:10508665); For the record: Structural consequences of the active site substitution Cys181 → Ser in metallo-β-lactamase from bacteroides fragilis (PMID:10210203); Crystal Structure of the Zinc-Dependent β-Lactamase fromBacillus cereusat 1.9 Å Resolution: Binuclear Active Site with Features of a Mononuclear Enzyme†,‡ (PMID:9730812); Unanticipated Inhibition of the Metallo-β-lactamase fromBacteroidesfragilisby 4-Morpholineethanesulfonic Acid (MES): A Crystallographic Study at 1.85-Å Resolution‡ (PMID:9578564); On the Mechanism of the Metallo-β-lactamase fromBacteroides fragilis† (PMID:10433708)

Catalytic residues:
- Asp103 (Asp103 in PDB 1znb chain A, CATH 3.60.15.10): metal ligand
- Cys181 (Cys181 in PDB 1znb chain A, CATH 3.60.15.10): metal ligand
- Asn193 (Asn193 in PDB 1znb chain A, CATH 3.60.15.10): electrostatic stabiliser, hydrogen bond donor
- His99 (His99 in PDB 1znb chain A, CATH 3.60.15.10): metal ligand
- His101 (His101 in PDB 1znb chain A, CATH 3.60.15.10): metal ligand
- His223 (His223 in PDB 1znb chain A, CATH 3.60.15.10): metal ligand
- His162 (His162 in PDB 1znb chain A, CATH 3.60.15.10): metal ligand
- Lys184 (Lys184 in PDB 1znb chain A, CATH 3.60.15.10): electrostatic stabiliser, steric role
